diploterol biosynthesis

Source: MetaCyc pathway diagram

Identifier: PWY-6098

Processes:
1. O2 + squalene + a reduced [NADPH-hemoprotein reductase] => an oxidized [NADPH-hemoprotein reductase] + H2O + (3S)-2,3-epoxy-2,3-dihydrosqualene
   catalysed by: squalene monooxygenase; squalene monooxygenase [endoplasmic reticulum] (needs or is activated by FAD [endoplasmic reticulum]) (inhibited by selenite [endoplasmic reticulum], tellurite [endoplasmic reticulum]); squalene epoxidase; squalene monooxygenase (needs or is activated by NADPH, FAD) (inhibited by terbinafine)
2. (3S)-2,3-epoxy-2,3-dihydrosqualene => cycloartenol
   catalysed by: cycloartenol synthase; AsCS1; CAS1
3. squalene => hop-22(29)-ene
   catalysed by: HpnF; squalene hopene cyclase [membrane] (inhibited by n-octyl-β-D-thioglucopyranoside [membrane], Triton X-100 [membrane]); hydroxyhopane synthase; Shc (needs or is activated by taurodeoxycholate [plasma membrane]) (inhibited by 2-azasqualene [plasma membrane], p-chloromercuribenzoate [plasma membrane], AMO-1618 [plasma membrane], diethylpyrocarbonate [plasma membrane], dodecyldimethylamine oxide [plasma membrane], Cu2+ [plasma membrane], dodecyltrimethylammonium [plasma membrane], Fe2+ [plasma membrane], N-ethylmaleimide [plasma membrane], (2E,6E)-farnesol [plasma membrane])
4. squalene + H2O => hopan-22-ol
   catalysed by: Shc; squalene hopene cyclase [membrane]; HpnF; hydroxyhopane synthase
